Ortholog: rhizosphere induced protein
KEGG ortholog K20268
Symbol: rhiA

[Pathways]
Quorum sensing (map02024)

[References]
Cubo MT et al. Molecular characterization and regulation of the rhizosphere-expressed genes rhiABCR that can influence nodulation by Rhizobium leguminosarum biovar viciae. J Bacteriol 174:4026-35 (1992) PMID:1597418
